Benzonatate (USP/INN)
KEGG drug D00242
Also called: Tessalon perles (TN)

[Properties]
  Formula: C30H53NO11
  Exact mass: 603.3619
  Mol weight: 603.74

[Efficacy]
  Antitussive

[Products]
  BENZONATATE (A-S Medication Solutions), BENZONATATE (A-S Medication Solutions), BENZONATATE (A-S Medication Solutions), BENZONATATE (A-S Medication Solutions), BENZONATATE (A-S Medication Solutions), BENZONATATE (A-S Medication Solutions), BENZONATATE (A-S Medication Solutions), BENZONATATE (A-S Medication Solutions), BENZONATATE (Alembic Pharmaceuticals), BENZONATATE (American Health Packaging), BENZONATATE (Amneal Pharmaceuticals LLC), BENZONATATE (Aphena Pharma Solutions - Tennessee), BENZONATATE (Ascend Laboratories), BENZONATATE (Asclemed USA), BENZONATATE (AvKARE), BENZONATATE (Bionpharma), BENZONATATE (Bryant Ranch Prepack), BENZONATATE (Bryant Ranch Prepack), BENZONATATE (Bryant Ranch Prepack), BENZONATATE (Bryant Ranch Prepack), BENZONATATE (Bryant Ranch Prepack), BENZONATATE (Bryant Ranch Prepack), BENZONATATE (Bryant Ranch Prepack), BENZONATATE (Bryant Ranch Prepack), BENZONATATE (Bryant Ranch Prepack), BENZONATATE (Bryant Ranch Prepack), BENZONATATE (Bryant Ranch Prepack), BENZONATATE (Bryant Ranch Prepack), BENZONATATE (Bryant Ranch Prepack), BENZONATATE (Bryant Ranch Prepack), BENZONATATE (Bryant Ranch Prepack), BENZONATATE (Bryant Ranch Prepack), BENZONATATE (Bryant Ranch Prepack), BENZONATATE (Bryant Ranch Prepack), BENZONATATE (Bryant Ranch Prepack), BENZONATATE (Bryant Ranch Prepack), BENZONATATE (Bryant Ranch Prepack), BENZONATATE (Camber Pharmaceuticals), BENZONATATE (Cardinal Health 107), BENZONATATE (Chartwell RX), BENZONATATE (Coupler LLC), BENZONATATE (DIRECT RX), BENZONATATE (DIRECT RX), BENZONATATE (Direct_rx), BENZONATATE (Epic Pharma LLC), BENZONATATE (Golden State Medical Supply), BENZONATATE (Heritage Pharmaceuticals Inc. d/b/a Avet Pharmaceuticals), BENZONATATE (Major Pharmaceuticals), BENZONATATE (Major Pharmaceuticals), BENZONATATE (NCS HealthCare of KY), BENZONATATE (Northwind Pharmaceuticals), BENZONATATE (Northwind Pharmaceuticals), BENZONATATE (Northwind Pharmaceuticals), BENZONATATE (NuCare Pharmaceuticals), BENZONATATE (NuCare Pharmaceuticals), BENZONATATE (NuCare Pharmaceuticals), BENZONATATE (NuCare Pharmaceuticals), BENZONATATE (NuCare Pharmaceuticals), BENZONATATE (NuCare Pharmaceuticals), BENZONATATE (PD-Rx Pharmaceuticals), BENZONATATE (PD-Rx Pharmaceuticals), BENZONATATE (PD-Rx Pharmaceuticals), BENZONATATE (Pharmasource Meds), BENZONATATE (Precision Dose), BENZONATATE (Preferred Pharmaceuticals), BENZONATATE (Preferred Pharmaceuticals), BENZONATATE (Preferred Pharmaceuticals), BENZONATATE (Preferred Pharmaceuticals), BENZONATATE (Proficient Rx LP), BENZONATATE (Proficient Rx LP), BENZONATATE (Proficient Rx LP), BENZONATATE (Proficient Rx LP), BENZONATATE (Proficient Rx LP), BENZONATATE (Proficient Rx LP), BENZONATATE (Proficient Rx LP), BENZONATATE (Proficient Rx LP), BENZONATATE (Proficient Rx LP), BENZONATATE (Proficient Rx LP), BENZONATATE (Proficient Rx LP), BENZONATATE (Proficient Rx LP), BENZONATATE (Proficient Rx LP), BENZONATATE (Proficient Rx LP), BENZONATATE (Proficient Rx LP), BENZONATATE (QPharma), BENZONATATE (QPharma), BENZONATATE (Quality Care Products), BENZONATATE (REMEDYREPACK), BENZONATATE (REMEDYREPACK), BENZONATATE (REMEDYREPACK), BENZONATATE (REMEDYREPACK), BENZONATATE (RedPharm Drug), BENZONATATE (RedPharm Drug), BENZONATATE (RedPharm Drug), BENZONATATE (RedPharm Drug), BENZONATATE (RedPharm Drug), BENZONATATE (RedPharm Drug), BENZONATATE (RedPharm Drug), BENZONATATE (RedPharm Drug), BENZONATATE (RedPharm Drug), BENZONATATE (Redpharm Drug), BENZONATATE (Redpharm Drug), BENZONATATE (Redpharm Drug), BENZONATATE (Redpharm drug), BENZONATATE (Redpharm drug), BENZONATATE (Rising Pharma Holdings), BENZONATATE (ST. MARY'S MEDICAL PARK PHARMACY), BENZONATATE (St. Mary's Medical Park Pharmacy), BENZONATATE (Strides Pharma Science Limited), BENZONATATE (TAGI Pharma), BENZONATATE (XLCare Pharmaceuticals), BENZONATATE (Zydus Lifesciences Limited), BENZONATATE (Zydus Pharmaceuticals USA)

[Classification]
  Anatomical Therapeutic Chemical (ATC) classification > R RESPIRATORY SYSTEM > R05 COUGH AND COLD PREPARATIONS > R05D COUGH SUPPRESSANTS, EXCL. COMBINATIONS WITH EXPECTORANTS > R05DB Other cough suppressants > R05DB01 Benzonatate
  USP drug classification > Respiratory Tract/Pulmonary Agents > Cold-Cough > Benzonatate

[Comment]
  ATC code: R05DB01
  Product: D00242<US>

[Cross-references]
  CAS: 104-31-4
  PubChem: 7847308
  LigandBox: D00242
  NIKKAJI: J5.030J
